MNXR95168: ABO blood group (transferase A, alpha 1-3-N-acetylgalactosaminyltransferase; transferase B, alpha 1-3-galactosyltransferase)

Reaction: UDP-N-acetyl-alpha-D-galactosamine (MNXM1100890) + Type IH glycolipid (MNXM91322) = UDP (MNXM1102128) + Type IA glycolipid (MNXM41055)
Not balanced or not checked.
Compounds:
- UDP-N-acetyl-alpha-D-galactosamine (MNXM1100890; chebi:67138), C17H25N3O17P2, charge -2, SMILES CC(=O)N[C@H]1[C@@H](OP(=O)([O-])OP(=O)([O-])OC[C@H]2O[C@@H](N3C=CC(=O)NC3=O)[C@H](O)[C@@H]2O)O[C@H](CO)[C@H](O)[C@@H]1O
- Type IH glycolipid (MNXM91322; biggM:fucgalacglcgalgluside_hs), C51H89N2O27*, charge 0, SMILES [*]C(=O)N[C@@H](CO[C@@H]1O[C@H](CO)[C@@H](O[C@@H]2O[C@H](CO)[C@H](O[C@@H]3O[C@H](CO)[C@@H](O)[C@H](O[C@@H]4O[C@H](CO)[C@H](O)[C@H](O)[C@H]4O[C@@H]4O[C@@H](C)[C@@H](O)[C@@H](O)[C@@H]4O)[C@H]3NC(C)=O)[C@H](O)[C@H]2O)[C@H](O)[C@H]1O)[C@H](O)/C=C/CCCCCCCCCCCCC
- UDP (MNXM1102128; chebi:58223), C9H11N2O12P2, charge -3, SMILES O=C1C=CN([C@@H]2O[C@H](COP(=O)([O-])OP(=O)([O-])[O-])[C@@H](O)[C@H]2O)C(=O)N1
- Type IA glycolipid (MNXM41055; biggM:acgalfucgalacglcgalgluside_hs), C59H102N3O32*, charge 0, SMILES [*]C(=O)N[C@@H](CO[C@@H]1O[C@H](CO)[C@@H](O[C@@H]2O[C@H](CO)[C@H](O)[C@H](O[C@@H]3O[C@H](CO)[C@@H](O)[C@H](O[C@@H]4O[C@H](CO)[C@H](O)[C@H](O[C@H]5O[C@H](CO)[C@H](O)[C@H](O)[C@H]5NC(C)=O)[C@H]4O[C@@H]4O[C@@H](C)[C@@H](O)[C@@H](O)[C@@H]4O)[C@H]3NC(C)=O)[C@H]2O)[C@H](O)[C@H]1O)[C@H](O)/C=C/CCCCCCCCCCCCC

The same reaction in each source database:
- BiGG ABO1g (ABO blood group (transferase A, alpha 1-3-N-acetylgalactosaminyltransferase; transferase B, alpha 1-3-galactosyltransferase)): H+ + UDP C9H11N2O12P2 + Type IA glycolipid = Type IH glycolipid + UDP-N-acetyl-D-galactosamine
